RBL1: pathway-derived functional interactions
Reactome functional interaction network. Organism: Homo sapiens.

- RBL1 inhibits (-) and is acted on by [activation, inhibition, same complex, same reaction, shared input] TFDP2.
- RBL1 inhibits (-) and is acted on by [activation, inhibition, same complex, same reaction] TFDP1.
- RBL1 inhibits (-) and is acted on by [activation, inhibition] E2F1, E2F2, E2F3, MYBL2, SP1.
- RBL1 is acted on by [activation, catalysis] CDK4.
- RBL1 is acted on by [activation, expression control, same complex, same reaction, shared input] E2F4.
- RBL1 is acted on by [catalysis] CCND1, CCND2, CCND3, CDK6, CDKN1A, CDKN1B.
- RBL1 is functionally linked, without direction, to [same complex, same reaction] E2F5.
- RBL1 is functionally linked, without direction, to [same complex, shared input] CDK2, DDX20, ETV3, HDAC1, SIN3B, SMAD2, SMAD3, SMAD4.
- RBL1 is functionally linked, without direction, to [same reaction] LIN37, LIN52, LIN54, LIN9, MAX, MYC, RBBP4, RBL2.